Relations of Homo sapiens CPSF4L in Comparative Toxicogenomics Database, through Pathway Commons

CPSF4L is affected by aflatoxin B1 [PMID 27153756]; benzo[a]pyrene [PMID 27901495]; butanal [PMID 26079696]; cisplatin [PMID 27392435]; diethyl maleate [PMID 33545341]; urethane [PMID 28818685].